Relations of Homo sapiens H3C14 in Comparative Toxicogenomics Database, through Pathway Commons
This database curates links between chemicals and genes. Its gene-to-gene pairs are inferred by rule, often only because both genes are linked to the same chemical, so the cited papers may not show a direct effect.

H3C14 is affected by CGP 52608 [PMID 28238834]; N(alpha)-methyl-L-tryptophan [PMID 31054353]; caffeine [PMID 35688186]; dioxygen [PMID 26516004]; doxorubicin [PMID 29803840]; ethylparaben [PMID 37690743]; ozone [PMID 35430440]; sodium arsenite [PMID 20050688, 33939924].
H3C14 is in a complex with CAPRIN1; RORA.